UMP biosynthesis via de novo pathway in Sulfurisphaera tokodaii (strain DSM 16993 / JCM 10545 / NBRC 100140 / 7) (Sulfolobus tokodaii)

Class: Pyrimidine metabolism

Sub-pathway: (S)-dihydroorotate from bicarbonate
Step 1 of 3: Carbamoyl phosphate synthase small chain, gene carA (STK_15030), UniProt Q970U8, EC 6.3.5.5
  hydrogencarbonate + L-glutamine + 2 ATP + H2O = carbamoyl phosphate + L-glutamate + 2 ADP + phosphate + 2 H(+) [RHEA:18633]
  L-glutamine + H2O = L-glutamate + NH4(+) [RHEA:15889]
  Function: Small subunit of the glutamine-dependent carbamoyl phosphate synthetase (CPSase). CPSase catalyzes the formation of carbamoyl phosphate from the ammonia moiety of glutamine, carbonate, and phosphate donated by ATP, constituting the first step of 2 biosynthetic pathways, one leading to arginine and/or urea and the other to pyrimidine nucleotides. The small subunit (glutamine amidotransferase) binds and cleaves glutamine to supply the large subunit with the substrate ammonia.
  Evidence for the pathway: by sequence model
Step 1 of 3: Carbamoyl phosphate synthase large chain, gene carB (STK_15040), UniProt Q970U7, EC 6.3.4.16, 6.3.5.5
  hydrogencarbonate + L-glutamine + 2 ATP + H2O = carbamoyl phosphate + L-glutamate + 2 ADP + phosphate + 2 H(+) [RHEA:18633]
  hydrogencarbonate + NH4(+) + 2 ATP = carbamoyl phosphate + 2 ADP + phosphate + 2 H(+) [RHEA:18029]
  Cofactors: Mg(2+), Mn(2+)
  Evidence for the pathway: by sequence model
Step 2 of 3: Aspartate carbamoyltransferase catalytic subunit, gene pyrB (STK_14800), UniProt Q970X2, EC 2.1.3.2
  carbamoyl phosphate + L-aspartate = N-carbamoyl-L-aspartate + phosphate + H(+) [RHEA:20013]
  Evidence for the pathway: by sequence model
Step 3 of 3: Dihydroorotase, gene pyrC (STK_14780), UniProt Q970X5, EC 3.5.2.3
  (S)-dihydroorotate + H2O = N-carbamoyl-L-aspartate + H(+) [RHEA:24296]
  Cofactors: Zn(2+)
  Function: Catalyzes the reversible cyclization of carbamoyl aspartate to dihydroorotate.
  Evidence for the pathway: by sequence model

Sub-pathway: UMP from orotate
Step 1 of 2: Orotate phosphoribosyltransferase, gene pyrE (STK_14810), UniProt Q970X1, EC 2.4.2.10
  orotidine 5'-phosphate + diphosphate = orotate + 5-phospho-alpha-D-ribose 1-diphosphate [RHEA:10380]
  Cofactors: Mg(2+)
  Function: Catalyzes the transfer of a ribosyl phosphate group from 5-phosphoribose 1-diphosphate to orotate, leading to the formation of orotidine monophosphate (OMP).
  Evidence for the pathway: by sequence model
Step 2 of 2: Orotidine 5'-phosphate decarboxylase, gene pyrF (STK_14820), UniProt Q970X0, EC 4.1.1.23
  orotidine 5'-phosphate + H(+) = UMP + CO2 [RHEA:11596]
  Function: Catalyzes the decarboxylation of orotidine 5'-monophosphate (OMP) to uridine 5'-monophosphate (UMP).
  Evidence for the pathway: by sequence model
